KLRC1: innate immunity interactions
Curated in InnateDB. Organism: Homo sapiens.

- Complex of 3 interactors (physical association). anti bait coimmunoprecipitation, natural killer cell, acute lymphoblastic leukemia cell line, PMID 16237464; affinity chromatography technology, PMID 9034158; affinity chromatography technology, PMID 10320637; affinity chromatography technology, PMID 8943374
- Complex of 3 interactors (physical association). surface plasmon resonance, PMID 18448674
- Complex of 3 interactors (physical interaction). x-ray crystallography, PMID 18083576
- Complex of 5 interactors (physical association). x-ray crystallography, PMID 18448674; surface plasmon resonance, PMID 18083576